trans, trans-farnesyl pyrophosphate biosynthesis

Organism: Arabidopsis thaliana
Source: AraCyc PMN 17

Identifier: PWY-5123
Pathway class: All-Trans-Farnesyl-PP-Biosynthesis
Part of: superpathway of geranylgeranyl pyrophosphate biosynthesis II (via MEP); superpathway of geranylgeranylpyrophosphate biosynthesis I (via mevalonate)
References: PMID 7858223, 8631820

Summary:
Supporting evidence for this pathway in Arabidopsis thaliana col: This pathway is on the list of Common Viridiplantae Pathways (CVP) generated for the COMET project, which includes pathways that are thought to be present in all or most Viridiplantae species including algae. All UPP pathways are automatically imported into databases regardless of Pathologic predictions. Summary from MetaCyc: General Background (2E,6E)-farnesyl pyrophosphate (farnesyl pyrophosphate, FPP) is a crucial compound involved in the biosynthesis of a variety of terpenoids including sesquiterpenoids and sterols. Moreover, FPP is also used in posttranslational modifications of proteins (farnesylation) which is believed to act as a membrane attachment device. The biosynthesis of FPP is largely thought to occur in the cytosol where sesquiterpenoids and sterols are produced. This cytosolic FPP is synthesized from the condensation of prenyl pyrophosphate (dimethylallyl pyrophosphate, DMAPP) and two molecules of isopentenyl pyrophosphate (isopentenyl pyrophosphate, IPP) originating from the mevalonate pathway I (eukaryotes and bacteria) [PMID 16179482, 11289612]. In plants FPP is found not only in the cytosol, but also in plastids and mitochondria [PMID 14630967, 16179482]) where IPP and DMAPP may originate from the methylerythritol phosphate pathway I instead of the mevalonate pathway. The synthesis of FPP is the result of two head-to-tail condensation reactions: first geranyl pyrophosphate (geranyl pyrophosphate, GPP) is formed from the condensation of DMAPP and IPP; then another IPP molecule is added to form FPP.

Reactions in order:
1. prenyl pyrophosphate + isopentenyl pyrophosphate => geranyl pyrophosphate + pyrophosphate (EC 2.5.1.1; GPPSYN-RXN)
   enzyme: dimethylallyltranstransferase, encoded by FPS1 (AT5G47770); evidence: PMID 8631820, 7858223. Note: The Arabidopsis thaliana gene FPS1 was shown to complement the mutant phenotype of the Saccharomyces cerevisiae mutant strain CC25 which bears a leaky mutation (erg20) preventing the condensation of GPP with IPP to form FPP, resulting in a lethal phenotype [PMID 7858223]. The complementation experiment therefore demonstrates the ability of FPS to catalyze the conversion of GPP into FPP. Moreover, the Arabidopsis gene was also able to complement another S. cerevisiae mutant strain (DD163) where the FPP synthase gene was fully disrupted, showing that the FPS1 catalyzes both IPP condensation steps [PMID 7858223].
   enzyme: Heterodimeric geranylgeranyl pyrophosphate synthase large subunit 2, encoded by GGPS2 (AT2G23800); evidence: PMID 10759500, 9150607. Note: The Arabidopsis thaliana gene GGPS2 when expressed in recombinant E.coli was shown to encode for a protein catalyzing the condensation of farnesyl pyrophosphate (FPP) and isopentenyl pyrophosphate (IPP) to produce geranylgeranyl diphosphate (GGPP) [PMID 9150607]. In the same study, Arabidopsis GGPS2 was expressed in a strain of E.coli containing all the metabolic E. uredovora genes required for the biosynthesis of carotenoids from GGPP. This systems uses a visible screen (yellow color) to determine the expression of a protein with geranylgeranyl pyrophosphate synthase activity such as AtGGPS2 [PMID 9150607]. In planta, the protein was shown to be localized in the endoplasmic reticulum of epidermal cells and leaf guard cells, most likely in its membrane [PMID 10759500].
   enzyme: dimethylallyltranstransferase, encoded by AT4G38460, AT3G14510, AT3G14530
   enzyme: geranylpyrophosphate synthase, encoded by GPPS (AT2G34630); evidence: PMID 11069698. Note: The Arabidopsis thaliana protein encoded by the GPPS gene was expressed in E. coli. Extracts of the bacteria recombinantly expressing the heterologous protein were shown to catalyze the condensation of DMAPP and IPP into GPP [PMID 11069698]. The protein fused to the reporter GFP was shown to localize in the chloroplasts of Arabidopsis leaves. The enzyme was not able to accept any other allylic diphosphate substrates (GPP, FPP, GGPP) for prenyl condensation [PMID 11069698].
   enzyme: Geranylgeranyl pyrophosphate synthase 6, mitochondrial, encoded by GGPS6 (AT1G49530); evidence: PMID 9349257, 10759500. Note: The Arabidopsis thaliana gene GGPS6 when expressed in recombinant E.coli was shown to encode for a protein catalyzing the condensation of farnesyl pyrophosphate (FPP) and isopentenyl pyrophosphate (IPP) to produce geranylgeranyl diphosphate (GGPP) [PMID 9349257]. In the same study, Arabidopsis GGPS6 was expressed in a strain of E.coli containing all the metabolic E. uredovora genes required for the biosynthesis of carotenoids from GGPP. This systems uses a visible screen (yellow color) to determine the expression of a protein with geranylgeranyl pyrophosphate synthase activity such as AtGGPS6 [PMID 9349257]. In planta, the protein was shown to be localized in the mitochondria of hypocotyl epidermal cells [PMID 10759500].
   enzyme: dimethylallyltranstransferase, encoded by FPS2 (AT4G17190); evidence: PMID 8631820
   enzyme: Geranylgeranyl pyrophosphate synthase 3, chloroplastic, encoded by GGPS3 (AT3G14550); evidence: PMID 10759500. Note: The Arabidopsis thaliana gene GGPS3 when expressed in recombinant E.coli was shown to encode for a protein catalyzing the condensation of farnesyl pyrophosphate (FPP) and isopentenyl pyrophosphate (IPP) to produce geranylgeranyl diphosphate (GGPP) [PMID 10759500]. In planta, this geranylgeranyl pyrophosphate synthase was shown to be translocated into pea chloroplasts; a result that was confirmed by the detection of the GFP-fused protein in the chloroplasts of epidermal cells and leaf guard cells, and in the etioplasts of roots [PMID 10759500].
   enzyme: Geranylgeranyl pyrophosphate synthase 10, mitochondrial, encoded by AT3G20160
   enzyme: Geranylgeranyl pyrophosphate synthase 12, chloroplastic, encoded by AT3G32040
   enzyme: Geranylgeranyl pyrophosphate synthase 7, chloroplastic, encoded by AT2G18620
   enzyme: Heterodimeric geranylgeranyl pyrophosphate synthase large subunit 1, chloroplastic, encoded by GGPS1 (AT4G36810); evidence: PMID 10759500, 8016276. Note: The Arabidopsis thaliana gene GGPS1 when expressed in recombinant E.coli was shown to encode for a protein catalyzing the condensation of farnesyl pyrophosphate (FPP) and isopentenyl pyrophosphate (IPP) to produce geranylgeranyl diphosphate (GGPP) [PMID 10759500]. In planta, the protein was shown to be localized in the chloroplasts of epidermal cells and leaf guard cells, and in the etioplasts of roots [PMID 10759500].
   enzyme: Geranylgeranyl pyrophosphate synthase 11, chloroplastic, encoded by AT3G29430
   enzyme: Geranylgeranyl pyrophosphate synthase 4, encoded by GGPS4 (AT2G18640); evidence: PMID 10759500. Note: The Arabidopsis thaliana gene GGPS4 when expressed in recombinant E.coli was shown to encode for a protein catalyzing the condensation of farnesyl pyrophosphate (FPP) and isopentenyl pyrophosphate (IPP) to produce geranylgeranyl diphosphate (GGPP) [PMID 10759500]. In planta, this geranylgeranyl pyrophosphate synthase was shown to be localized in the endoplasmic reticulum of epidermal cells and leaf guard cells, most likely in its membrane [PMID 10759500].
2. geranyl pyrophosphate + isopentenyl pyrophosphate => (2E,6E)-farnesyl pyrophosphate + pyrophosphate (EC 2.5.1.10; FPPSYN-RXN)
   enzyme: geranyltranstransferase, encoded by FPS1 (AT5G47770); evidence: PMID 8631820, 7858223. Note: The Arabidopsis thaliana gene FPS1 was shown to complement the mutant phenotype of the Saccharomyces cerevisiae mutant strain CC25 which bears a leaky mutation (erg20) preventing the condensation of GPP with IPP to form FPP, resulting in a lethal phenotype [PMID 7858223]. The complementation experiment therefore demonstrates the ability of FPS to catalyze the conversion of GPP into FPP. Moreover, the Arabidopsis gene was also able to complement another S. cerevisiae mutant strain (DD163) where the FPP synthase gene was fully disrupted, showing that the FPS1 catalyzes both IPP condensation steps [PMID 7858223].
   enzyme: Solanesyl pyrophosphate synthase 1, encoded by SPS1 (AT1G78510); located in endoplasmic reticulum; evidence: PMID 12437513, 15653808, 15784989. Note: The Arabidopsis thaliana SPS1 gene was shown to encode a protein with polyprenyl diphosphate synthase activity [PMID 12437513, 15653808]. This was assessed both by phenotypical complementation of the Schizosaccharomyces pombe mutant strain Δdps1 and Δdls1 [PMID 15653808] (note that the recombinant protein was a 45-aminoacid mitochondrial targeting signal from Ppt1, which is known to be located in the mitochondria) and the purification and assay of a recombinant form of the protein [PMID 12437513]. In the latter experiment, it was shown that the enzyme can use FPP or GGPP as substrate and catalyzes the formation of a variety of polyprenyl diphosphate products ranging from C25 (geranylgeranyl pyrophosphate) to C45 (all-trans-nonaprenyl diphosphate) (SPP) but the majority is released as SPP especially when GGPP is used as the substrate [PMID 12437513]. Further enzyme characterization demonstrated that GGPP is preferred as a substrate over FPP [PMID 12437513]. Arabidopsis thaliana possesses two isozymes that catalyze the same reaction. SPS2 supplies the precursor of the plastoquinone side-chain, while SPS1 contributes to the biosynthesis of the ubiquinone side-chain [PMID 15784989].
   enzyme: Heterodimeric geranylgeranyl pyrophosphate synthase large subunit 2, encoded by GGPS2 (AT2G23800); evidence: PMID 10759500, 9150607. Note: The Arabidopsis thaliana gene GGPS2 when expressed in recombinant E.coli was shown to encode for a protein catalyzing the condensation of farnesyl pyrophosphate (FPP) and isopentenyl pyrophosphate (IPP) to produce geranylgeranyl diphosphate (GGPP) [PMID 9150607]. In the same study, Arabidopsis GGPS2 was expressed in a strain of E.coli containing all the metabolic E. uredovora genes required for the biosynthesis of carotenoids from GGPP. This systems uses a visible screen (yellow color) to determine the expression of a protein with geranylgeranyl pyrophosphate synthase activity such as AtGGPS2 [PMID 9150607]. In planta, the protein was shown to be localized in the endoplasmic reticulum of epidermal cells and leaf guard cells, most likely in its membrane [PMID 10759500].
   enzyme: (2E,6E)-farnesyl diphosphate synthase, encoded by AT4G38460, AT3G14510, AT3G14530
   enzyme: Geranylgeranyl pyrophosphate synthase 6, mitochondrial, encoded by GGPS6 (AT1G49530); evidence: PMID 9349257, 10759500. Note: The Arabidopsis thaliana gene GGPS6 when expressed in recombinant E.coli was shown to encode for a protein catalyzing the condensation of farnesyl pyrophosphate (FPP) and isopentenyl pyrophosphate (IPP) to produce geranylgeranyl diphosphate (GGPP) [PMID 9349257]. In the same study, Arabidopsis GGPS6 was expressed in a strain of E.coli containing all the metabolic E. uredovora genes required for the biosynthesis of carotenoids from GGPP. This systems uses a visible screen (yellow color) to determine the expression of a protein with geranylgeranyl pyrophosphate synthase activity such as AtGGPS6 [PMID 9349257]. In planta, the protein was shown to be localized in the mitochondria of hypocotyl epidermal cells [PMID 10759500].
   enzyme: geranyltranstransferase, encoded by FPS2 (AT4G17190); evidence: PMID 8631820
   enzyme: Geranylgeranyl pyrophosphate synthase 3, chloroplastic, encoded by GGPS3 (AT3G14550); evidence: PMID 10759500. Note: The Arabidopsis thaliana gene GGPS3 when expressed in recombinant E.coli was shown to encode for a protein catalyzing the condensation of farnesyl pyrophosphate (FPP) and isopentenyl pyrophosphate (IPP) to produce geranylgeranyl diphosphate (GGPP) [PMID 10759500]. In planta, this geranylgeranyl pyrophosphate synthase was shown to be translocated into pea chloroplasts; a result that was confirmed by the detection of the GFP-fused protein in the chloroplasts of epidermal cells and leaf guard cells, and in the etioplasts of roots [PMID 10759500].
   enzyme: Geranylgeranyl pyrophosphate synthase 10, mitochondrial, encoded by AT3G20160
   enzyme: Geranylgeranyl pyrophosphate synthase 12, chloroplastic, encoded by AT3G32040
   enzyme: Geranylgeranyl pyrophosphate synthase 7, chloroplastic, encoded by AT2G18620
   enzyme: Heterodimeric geranylgeranyl pyrophosphate synthase large subunit 1, chloroplastic, encoded by GGPS1 (AT4G36810); evidence: PMID 10759500, 8016276. Note: The Arabidopsis thaliana gene GGPS1 when expressed in recombinant E.coli was shown to encode for a protein catalyzing the condensation of farnesyl pyrophosphate (FPP) and isopentenyl pyrophosphate (IPP) to produce geranylgeranyl diphosphate (GGPP) [PMID 10759500]. In planta, the protein was shown to be localized in the chloroplasts of epidermal cells and leaf guard cells, and in the etioplasts of roots [PMID 10759500].
   enzyme: Geranylgeranyl pyrophosphate synthase 11, chloroplastic, encoded by AT3G29430
   enzyme: Geranylgeranyl pyrophosphate synthase 4, encoded by GGPS4 (AT2G18640); evidence: PMID 10759500. Note: The Arabidopsis thaliana gene GGPS4 when expressed in recombinant E.coli was shown to encode for a protein catalyzing the condensation of farnesyl pyrophosphate (FPP) and isopentenyl pyrophosphate (IPP) to produce geranylgeranyl diphosphate (GGPP) [PMID 10759500]. In planta, this geranylgeranyl pyrophosphate synthase was shown to be localized in the endoplasmic reticulum of epidermal cells and leaf guard cells, most likely in its membrane [PMID 10759500].

Genes (19): FPS1, GGPS2, GGR, AT3G14510, GPS1, GGPS6, FPS2, GGPS3, AT3G20160, AT3G32040, AT2G18620, GGPS1, AT3G29430, AT3G14530, GGPS4, SPS1, IPP2, IPP1, NUDT3
